Organism: Homo sapiens
Category: Drug Action

Reactions and transport:
1. Transport: Chloride ion [Cytosol] => Chloride ion [Extracellular Space]; transporter: Chloride intracellular channel protein 2 (CLIC2)
2. Adenosine triphosphate [Cytoplasm] + Water [Cytoplasm] + Hydrogen Ion [Cytoplasm] + Potassium [Extracellular Space] => Adenosine diphosphate [Cytoplasm] + Phosphate [Cytoplasm] + Hydrogen Ion [Extracellular Space] + Potassium [Cytoplasm]; catalysed by H(+)/K(+) ATPase subunit (ATP4B, ATP4A) in Cell Membrane; EC 3.6.3.10
3. Carbon dioxide + Water => Hydrogen Ion + Hydrogen carbonate; catalysed by Carbonic anhydrase 1 (CA1); EC 4.2.1.1; in Cytoplasm
4. Transport: Hydrogen carbonate [Cytoplasm] => Hydrogen carbonate
5. Cimetidine => Histamine H2 receptor (HRH2)

Regulation:
Activation (+): Histamine H2 receptor (HRH2) [Cell Membrane]; Histamine Activation of Histamine H2 Receptor; Histamine [Cell Membrane]
Activation (+): Gastrin Activation of Gastrin/cholecystokinin type B receptor; Gastrin/cholecystokinin type B receptor (CCKBR) [Cell Membrane]; Gastrin (GAST) [Cell Membrane]
Activation (+): H(+)/K(+) ATPase subunit (ATP4B, ATP4A); G-Protein Signaling Cascade; Gastrin/cholecystokinin type B receptor (CCKBR)
Inhibition (-): Somatostatin receptor type 4 (SSTR4); Somatostatin inhibition of Somatostatin receptor type 4; Somatostatin (SST)
Activation (+): Muscarinic acetylcholine receptor M3 (CHRM3); Acetylcholine; Acetylcholine activation of Muscarinic acetylcholine receptor M3

Linked pathways:
Histamine Activation of Histamine H2 Receptor; Gastrin Activation of Gastrin/cholecystokinin type B receptor; Somatostatin inhibition of Somatostatin receptor type 4; Acetylcholine activation of Muscarinic acetylcholine receptor M3; G-Protein Signaling Cascade (SMP0000751) via H(+)/K(+) ATPase subunit, Muscarinic acetylcholine receptor M3, Histamine H2 receptor

Proteins:
Potassium-transporting ATPase subunit beta (ATP4B, P51164); Potassium-transporting ATPase alpha chain 1 (ATP4A, P20648); Chloride intracellular channel protein 2 (CLIC2, O15247); Somatostatin receptor type 4 (SSTR4, P31391); Gastrin (GAST, P01350); Muscarinic acetylcholine receptor M3 (CHRM3, P20309); Histamine H2 receptor (HRH2, P25021); Gastrin/cholecystokinin type B receptor (CCKBR, P32239); Somatostatin (SST, P61278); Carbonic anhydrase 1 (CA1, P00915)

Metabolites:
Acetylcholine; Adenosine diphosphate; Adenosine triphosphate; Carbon dioxide; Chloride ion; Cimetidine; Histamine; Hydrogen Ion; Hydrogen carbonate; Phosphate; Potassium; Water

Summary:
Cimetidine, sold as Tagamet, is a compound related to histamine. It is a H2 antagonist drug, also called H2RAs or H2 blockers, and was the first of this class to be discovered. H2 antagonist drugs compete with histamine to bind to the histamine H2-receptors found on the basolateral membrane of gastric parietal cells. This blocks histamine effects, resulting in reduced gastric acid secretion and a reduction in gastric volume and acidity. Cimetidine also helps to block pepsin and gastrin output, and due to the inhibition of gastric acid secretion, it is typically used to treat heartburn and ulcers. Cimetidine also blocks the activity of cytochrome P-450 enzymes CYP1A2, 2C9, 2C19, 2D6, 2E1 and 3A4, which may affect the metabolism of other drugs.

References:
PMID 2570417, PMID 6152495, PMID 1714721, PMID 7755641, PMID 10371214, PMID 9339381, PMID 22814392, PMID 17945253, PMID 3104879, PMID 2121614, PMID 15489334, PMID 1656976, PMID 15057823, PMID 2160952, PMID 2176086

Pathway: Cimetidine Action Pathway (SMP0000232, PW000322)